mtDNA repair
Mus musculus, MitoCarta3.0 (Rath et al. 2021, PMID:33174596)

Parent terms: is a mtDNA maintenance

Members (9):
- Primpol (primase and polymerase (DNA-directed)): (matrix)
- Recql4 (RecQ protein-like 4): (matrix)
- Polg (polymerase (DNA directed), gamma): (matrix)
- Polb (polymerase (DNA directed), beta): (matrix)
- Apex1 (apurinic/apyrimidinic endonuclease 1): (matrix)
- Ung (uracil DNA glycosylase): (matrix)
- Ogg1 (8-oxoguanine DNA-glycosylase 1): (matrix)
- Lig3 (ligase III, DNA, ATP-dependent): (matrix)
- Exog (exo/endonuclease G): (inner membrane)
